MIBiG BGC0002403: β-Diketones

Organism: Hordeum vulgare subsp. vulgare (NCBI taxon 112509)
Biosynthetic class: PKS
Locus: KU721941.1, positions 21756-151180. Evidence linking the locus to the compound: Gene expression correlated with compound production
Annotation: completeness unknown, quality questionable.

Compounds
- β-Diketones: SMILES CCCC(CC(CCC)=C)=C; bioactivity: stress response; structure evidence: Mass spectrometry [doi:10.1105/tpc.16.00197]

Genes, in cluster order
- Hv_66C06_HlyIII (AMQ48722.1; 312 aa, - strand): haemolysin-III-like protein
- Cer-q (MLOC_13397, AMQ48723.1; 410 aa, + strand): Eceriferum-q. predicted role: biosynthetic, additional
- Cer-u (AK373499, AMQ48724.1; 516 aa, + strand): Eceriferum-u. predicted role: biosynthetic, additional; domains p450
- Cer-c (MLOC_59804, AMQ48725.1; 394 aa, + strand): Eceriferum-c. predicted role: biosynthetic; domains Chal_sti_synt_N, Chal_sti_synt_C

References: PMID 27255931, doi:10.1093/jxb/erw105, doi:10.1105/tpc.16.00197